(9S,10R)-epoxy-octadecanoate + reduced [NADPH--hemoprotein reductase] + O2 = 18-hydroxy-(9S,10R)-epoxy-octadecanoate + oxidized [NADPH--hemoprotein reductase] + H2O + H(+)
Rhea reaction RHEA:53552

Left side:
- (9S,10R)-epoxy-octadecanoate [(9S,10R)-epoxyoctadecanoate]: CHEBI:137461; formula C18H33O3, charge -1; SMILES CCCCCCCC[C@H]1O[C@H]1CCCCCCCC(=O)[O-]
- reduced [NADPH--hemoprotein reductase]: GENERIC:11964; reactive part FMNH2 (CHEBI:57618)
- O2 [dioxygen]: CHEBI:15379; formula O2, charge 0; SMILES O=O
Right side:
- 18-hydroxy-(9S,10R)-epoxy-octadecanoate [(9S,10R)-9,10-epoxy-18-hydroxyoctadecanoate]: CHEBI:137458; formula C18H33O4, charge -1; SMILES O=C([O-])CCCCCCC[C@@H]1O[C@@H]1CCCCCCCCO
- oxidized [NADPH--hemoprotein reductase]: GENERIC:11965; reactive part FMN (CHEBI:58210)
- H2O [water]: CHEBI:15377; formula H2O, charge 0; SMILES O
- H(+) [hydron]: CHEBI:15378; formula H, charge 1; SMILES [H+]
Reaction SMILES (left to right): CCCCCCCC[C@H]1O[C@H]1CCCCCCCC(=O)[O-].CC1=C(C)C=C2C(=C1)NC1=C(NC(=O)NC1=O)N2C[C@H](O)[C@H](O)[C@H](O)COP(=O)([O-])[O-].O=O>>O=C([O-])CCCCCCC[C@@H]1O[C@@H]1CCCCCCCCO.CC1=C(C)C=C2C(=C1)/N=C1/C(=O)[N-]C(=O)N=C1N2C[C@H](O)[C@H](O)[C@H](O)COP(=O)([O-])[O-].[H]O[H].[H+]
Status: approved, chemically balanced.
Specific form of: 9,10-epoxyoctadecanoate + reduced [NADPH--hemoprotein reductase] + O2 = 18-hydroxy-9,10-epoxy-octadecanoate + oxidized [NADPH--hemoprotein reductase] + H2O + H(+) (RHEA:53560)

Enzymes curated in Swiss-Prot (1 proteins, 1 organisms):
- Homo sapiens (Human): CYP4F2, Cytochrome P450 4F2 (P78329; physiological direction left-to-right; experimental; PMID:15145985)

Literature: PMID:15145985
